EC 3.2.1.1: alpha-amylase (BRENDA) (part 47 of 48)

Application (continued):
- nutrition (the enzyme is crucial for the production of malt, an imortant starting material in the manufacture of beer and whisky); Hordeum vulgare [Sogaard 1993]
- pharmacology (the enzyme is a target for development of specific inhibitors for diabetes type 2 therapy); Sus scrofa [Funke 2005]
- synthesis (immobilization of enzyme in calcium alginate beads through entrapment technique. Activity of immobilized enzyme is 81% of free enzyme, its optimum acivity at pH 4.5-6.0 and 40°C, compared to pH 5.5 and 30°C for free enzyme. Immobilized enzyme retains its activity longer than free enzyme); Fusarium solani [Kumar 2012]
- synthesis (oligomer units are an intermediate in the high-fructose syrup production); Bacillus licheniformis [Kainuma 1998]
- synthesis (optimization of enzyme production parameters results in growth temperature 70°C, pH 7.75 and 84 h in nutrient medium); Alcaligenes faecalis [Sen 2014]
- synthesis industrial-scale starch liquefaction; Bacillus licheniformis [Shaw 1999]
- synthesis use of probiotic Bacillus spores as a matrix for enzyme immobilization by covalent and adsorption methods. The maximum concentration of the alpha-amylase immobilized is 360 microg/1.2 10EE11spores. Maximum activity is achieved at an enzyme concentration of approximately 60 microg/0.4 10EE10 spores, corresponding to an estimated activity of 8000 IU per mg and 1.2 10EE11 spores for covalent immobilization and 85300 IU for the adsorption method. Enzyme immobilization yield is estimated to be 77% and 20.07% for the covalent and adsorption methods, respectively. The alpha-amylase immobilized by both methods, displays improved activity in the basic pH range. The optimum pH for the free enzyme is 5 while it shifts to 8 for the immobilized enzyme. The optimum temperatures for the free and immobilized enzymes are 0C and 0C, respectively. The covalently immobilized alpha-amylase retains 65% of its initial activity, even after 10 times of recycling; Bacillus licheniformis [Gashtasbi 2014]

Names used:
- cf. EC 3.2.1.54, cyclomaltodextrinase; Thermoactinomyces vulgaris [Mizuno 2004]
- cf. EC 3.2.1.54, cyclomaltodextrinase, the enzyme belongs to glycoside hydrolase family 13; Pyrococcus furiosus [Yang 2004]
- the enzyme belongs to the glycoside hydrolase family 13, subfamily 1; Saccharomycopsis fibuligera [Hostinova 2010]
- the soybean alpha-amylase belongs to glycosyl hydrolase family 13; Glycine max [Kumari 2010]
- 1,4-alpha-D-glucan glucanohydrolase; Bacillus mojavensis, Priestia megaterium, Geobacillus sp., Geobacillus stearothermophilus [Hmidet 2010, Ghollasi 2010, Mollania 2010, Gai 2018]
- 1,4-alpha-D-glucan glucanohydrolase and endoamylase; Geobacillus sp. [Dheeran 2010]
- 1,4-alpha-D-glucan-glucanohydrolase; Arthrobacter agilis [Kim 2017]
- ABA; Bacillus sp. (in: Bacteria) [Tull 2001]
- acid-stable amylase; Aspergillus niger [Suganuma 2007]
- acidic amylase; Geobacillus thermoleovorans, Bacillus acidicola [Parashar 2017, Parashar 2016]
- AGXA; Anoxybacillus sp. GXS-BL [Liao 2019]
- AHA; Pseudoalteromonas haloplanktis [D'Amico 2003]
- alkaline alpha-amylase; Thermotoga maritima, Bacillus sp. (in: Bacteria) [Ballschmiter 2006, Shirai 2007, Baysal 2008]
- alkalophilic Bacillus alpha-amylase; Bacillus sp. (in: Bacteria) [Tull 2001]
- alpha amylase; Bacillus amyloliquefaciens, Bacillus licheniformis, Aspergillus flavus [Gangadharan 2009, Liu 2008b, Karim 2018]
- alpha amylase 1; Hordeum vulgare [Wong 2002]
- alpha-(1,4)-D-glucan glucanohydrolase; Bacillus amyloliquefaciens [Alikhajeh 2010]
- alpha-1,4 glucan-glucanohydrolase; Aspergillus oryzae [Abdullah 2015]
- alpha-1,4-glucan-4-glucanohydrolase; Lactiplantibacillus plantarum, Bacillus subtilis, Geobacillus stearothermophilus, Pyrococcus furiosus, Bacillus licheniformis, Bacillus amyloliquefaciens, Rhodothermus marinus, Pyrococcus woesei, Thermotoga maritima, Lederbergia lentus, Thermoactinomyces vulgaris, Rhizopus sp., Thermomyces lanuginosus, Thermococcus litoralis, Thermothelomyces heterothallicus, Chloroflexus aurantiacus, Thermus filiformis, Mycothermus thermophilus, Lipomyces kononenkoae, Alicyclobacillus acidocaldarius, Dictyoglomus thermophilum, Thermococcus hydrothermalis, Desulfurococcus mucosus, Anoxybacillus flavithermus, Thermococcus profundus, Pyrodictium abyssi, Thermococcus fumicolans, Staphylothermus marinus, Lactobacillus amylovorus, Halothermothrix orenii, Thermococcus aggregans, Thermococcus celer, Thermococcus guaymasensis, Sus scrofa, Glyphodes pyloalis, Ephestia kuehniella [Prakash 2010, Larson 2010, Liu 2010a, Yezdani 2010, Pytelkova 2009]
- alpha-1-4 D-glucan glucanohydrolase; Carthamus tinctorius [Ben Elarbi 2009]
- alpha-amylase; Phlebotomus papatasi, Bacillus subtilis, Sus scrofa, Bacillus mojavensis, Dermatophagoides farinae, Tyroborus lini, Tyrophagus putrescentiae, Aleuroglyphus ovatus, Acarus siro, Chortoglyphus arcuatus, Carpoglyphus lactis, Caloglyphus redickorzevi, Lepidoglyphus destructor, Schwanniomyces occidentalis, Streptococcus equinus [Jacobson 2007, Cho 2007, Hou 2008, Hmidet 2010, Erban 2009, Kim 2010, Yamada 2009]
- alpha-amylase (type IX-A); Homo sapiens [Lo Piparo 2008]
- alpha-amylase 1; Eleusine coracana, Hordeum vulgare, Homo sapiens [Nirmala 2003, Bak-Jensen 2004, Zhao 2018]
- alpha-amylase 2; Eleusine coracana [Nirmala 2003]
- alpha-amylase 3; Eleusine coracana [Nirmala 2003]
- alpha-amylase A4; Trichoderma pseudokoningii [Abdulaal 2018]
- alpha-amylase Aasp; Aspergillus fumigatus [Pelegrini 2008]
- alpha-amylase AI (the enzyme is an endoamylase); Citrus sinensis [Mohamed 2010]
- alpha-amylase AOA; Acanthoscelides obtectus [Pelegrini 2008]
- alpha-amylase CMA; Callosobruchus maculatus [Pelegrini 2008]
- alpha-amylase gt; Geobacillus thermoleovorans [Uma Maheswar Rao 2008]
- alpha-amylase HA; Homo sapiens [Pelegrini 2008]
- alpha-amylase I; Heterorhabditis bacteriophora, Halalkalibacterium halodurans [Mohamed 2004, Murakami 2007]
- alpha-amylase II; Thermoactinomyces vulgaris, Halalkalibacterium halodurans [Mizuno 2004, Murakami 2007]
- alpha-amylase PA; Bacillus licheniformis [Lee 2006b]
- alpha-amylase PPA; Sus scrofa [Pelegrini 2008]
- alpha-amylase type A isozyme; Hordeum vulgare [Bozonnet 2007]
- alpha-amylase type II; Bacillus sp. (in: Bacteria) [Yadav 2009]
- alpha-amylase ZSA; Zabrotes subfasciatus [Pelegrini 2008]
- alpha-amylases 1; Hordeum vulgare [Bozonnet 2007]
- AMF-3; Morimus funereus [Dojnov 2008]
- ami; Geobacillus stearothermophilus [Gai 2018]
- Amy; Alicyclobacillus acidocaldarius, Anoxybacillus flavithermus, Schwanniomyces occidentalis, Arthrobacter agilis, Paenibacillus sp. SSG-1 [Prakash 2010, Kim 2010, Kim 2017, Xu 2018]
- Amy B; Halothermothrix orenii [Prakash 2010]
- Amy I; Eisenia fetida [Ueda 2008]
- Amy II; Eisenia fetida [Ueda 2008]
- Amy-1E; uncultured bacterium [Peng 2018]
- amy-CS2; Cryptococcus sp. S-2 [Peng 2018]
- Amy-E SH3; Exiguobacterium sp. [Emampour 2015]
- Amy-FC1; Fusicoccum sp. [Champreda 2007]
- AMY1; Hordeum vulgare, Homo sapiens, Alkalimonas amylolytica, Anabaena sp., Saitozyma flava [Oudjeriouat 2003, Wong 2002, Juge 2006, Bak-Jensen 2004, Hirtz 2005, Wang 2006, Bozonnet 2007, Hachem 2006, Nielsen 2008, Reyes-Sosa 2010, de Barros 2009, Galdino 2011]
- AMY1 (isoenzyme); Hordeum vulgare [Yuk 2008]
- AMY1 (isozyme); Ephestia kuehniella [Pytelkova 2009]
- AMY121; uncultured bacterium [Yang 2016]
- AMY2; Hordeum vulgare [Oudjeriouat 2003, Hachem 2006]
- AMY2 (isoenzyme); Hordeum vulgare [Yuk 2008]
- AMY2 (isozyme); Ephestia kuehniella [Pytelkova 2009]
- Amy3 (isozyme); Ephestia kuehniella [Pytelkova 2009]
- amy5; Ruminococcus bromii [Jung 2019]
- Amy7C; Bacillus subtilis [Wang 2012]
- AmyA; Lactobacillus amylovorus, Halothermothrix orenii, Alkalimonas amylolytica, Thermotoga maritima MSB8, Streptococcus equinus, Thermotoga maritima, Bacillus amyloliquefaciens, Sulfolobus acidocaldarius, Saccharolobus solfataricus, Haloterrigena turkmenica, Bacillus licheniformis [Rodriguez Sanoja 2000, Sivakumar 2006, Wang 2006, Damian-Almazo 2008, Tateno 2009, Santa-Maria 2009, Priyadharshini 2010a, Ellen 2009, Worthington 2003, Yamamoto 2013, Santorelli 2016, Roy 2015]
- AmyB; Halothermothrix orenii [Tan 2008]
- AmyB (exo-acting intracellular alpha-amylase that possesses distinct characteristics from typical alpha-amylases and cyclodextrin-hydrolyzing enzymes such as maltogenic amylase, cyclodextrinase, and neopullulanase); Thermotoga neapolitana [Park 2010]
- AmyC; Thermotoga maritima [Ballschmiter 2006]
- AmyCR; Bacillus subtilis [Cho 2007]
- AmyD; Aspergillus niger [van der Kaaij 2007]
- AmyD-1; Bacillus sp. dsh19-1 [Dou 2018]
- AmyE; Bacillus subtilis, Bacillus cereus [Liu 2010a, Homaei 2016]
- AmyH; Haloarcula hispanica [Hutcheon 2005]
- AmyI-1 (isozyme); Oryza sativa [Kitajima 2009]
- AmyI3C6; uncultured organism [Vester 2015]
- AmyK; Bacillus sp. (in: Bacteria) [Shirai 2007]
- AmyK38; Bacillus sp. (in: Bacteria), Bacillus sp. KSM-K38 [Hagihara 2001, Homaei 2016]
- AmyL; Bacillus licheniformis [Priyadharshini 2010b]
- Amyl III; Aspergillus awamori [Matsubara 2004]
- amylase AI; Meretrix lusoria [Tsao 2004]
- amylase AII; Meretrix lusoria [Tsao 2004]
- amylase I; Tulipa gesneriana [Ranwala 2000]
- amylopullulanase; Sulfolobus acidocaldarius [Choi KH 2015]
- AmyN26 (recombinant enzyme); Thermotoga maritima [Santa-Maria 2009]
- AmyP; uncultured bacterium [Peng 2018]
- AmyQ; Bacillus amyloliquefaciens [Liu 2010b]
- AmyS; Geobacillus stearothermophilus [Gai 2018]
- AmyUS100 (variant of the most thermoactive and thermostable maltohexaose forming alpha-amylase produced in Geobacillus stearothermophilus sp. US100); Geobacillus stearothermophilus [Khemakhem 2009]
- AmyUS100DELTAIG (recombinant protein); Geobacillus stearothermophilus [Khemakhem 2009]
- AmyZ2; Zunongwangia profunda [Homaei 2016]
- AOA; Aspergillus oryzae [Yoon 2005]
- AoA1; Acanthoscelides obtectus [Franco 2005]
- AoA2; Acanthoscelides obtectus [Franco 2005]
- ApkA; Pyrococcus sp. [Tachibana 1996]
- Apu; Sulfolobus acidocaldarius [Choi KH 2015]
- B4168_3135; Anoxybacillus flavithermus [Homaei 2016]
- Ba-amy; Bacillus acidicola [Parashar 2016]
- BAA; Bacillus amyloliquefaciens, Bacillus sp. (in: Bacteria) [Fitter 2004, Yoon 2005, Bernhardsdotter 2005]
- Bacillus licheniformis alpha-amylase; Bacillus licheniformis [Ghalanbor 2008]
- barley alpha-amylase 1; Hordeum vulgare [Nielsen 2008]
- BBG7_0117; Bifidobacterium longum [Lee 2016]

References:
[Shaw 1999] Shaw, A.; Bott, R.; Day, A.G. Protein engineering of alpha-amylase for low pH performance (1999), Curr. Opin. Biotechnol., 10, 349-352.
[Sogaard 1993] Sogaard, M.; Andersen, J.S.; Roepstorff, R.; Svensson, B. Electrospray mass spectrometry characterization of post-translational modification of barley alpha-amylase 1 produced in yeast (1993), Biotechnology, 11, 1162-1165.
[Rodriguez Sanoja 2000] Rodriguez Sanoja, R.; Morlon-Guyot, J.; Jore, J.; Pintado, J.; Juge, N.; Guyot, J.P. Comparative characterization of complete and truncated forms of Lactobacillus amylovorus alpha-amylase and role of the C-terminal direct repeats in raw-starch binding (2000), Appl. Environ. Microbiol., 66, 3350-3356.
[Hagihara 2001] Hagihara, H.; Igarashi, K.; Hayashi, Y.; Endo, K.; Ikawa-Kitayama, K.; Ozaki, K.; Kawai, S.; Ito, S. Novel alpha-amylase that is highly resistant to chelating reagents and chemical oxidants from the alkaliphilic Bacillus isolate KSM-K38 (2001), Appl. Environ. Microbiol., 67, 1744-1750.
[Oudjeriouat 2003] Oudjeriouat, N.; Moreau, Y.; Santimone, M.; Svensson, B.; Marchis-Mouren, G.; Desseaux, V. On the mechanism of alpha-amylase (2003), Eur. J. Biochem., 270, 3871-3879.
[D'Amico 2003] D'Amico, S.; Gerday, C.; Feller, G. Temperature adaptation of proteins: engineering mesophilic-like activity and stability in a cold-adapted alpha-amylase (2003), J. Mol. Biol., 332, 981-988.
[Wong 2002] Wong, D.W.S.; Batt, S.B.; Robertson, G.H. Characterization of active barley alpha-amylase 1 expressed and secreted by Saccharomyces cerevisiae (2002), J. Protein Chem., 20, 619-623.
[Ranwala 2000] Ranwala, A.P.; Miller, W.B. Purification and characterization of an endoamylase from tulip (Tulipa gesneriana) bulbs (2000), Physiol. Plant., 109, 388-395.
[Nirmala 2003] Nirmala, M.; Muralikrishna, G. Three alpha-amylases from malted finger millet (Ragi, Eleusine coracana, Indaf-15) - purification and partial characterization (2003), Phytochemistry, 62, 21-30.
[Tull 2001] Tull, D.; Gottschalk, T.E.; Svendsen, I.; Kramhoft, B.; Phillipson, B.A.; Bisgard-Frantzen, H.; Olsen, O.; Svensson, B. Extensive N-glycosylation reduces the thermal stability of a recombinant alkalophilic Bacillus alpha-amylase produced in Pichia pastoris (2001), Protein Expr. Purif., 21, 13-23.
[Kainuma 1998] Kainuma, K. Applied glycoscience-past, present and future (1998), Foods Food Ingredients J. Jpn., 178, 4-10.
[Yang 2004] Yang, S.J.; Lee, H.S.; Park, C.S.; Kim, Y.R.; Moon, T.W.; Park, K.H. Enzymatic analysis of an amylolytic enzyme from the hyperthermophilic archaeon Pyrococcus furiosus reveals its novel catalytic properties as both an alpha-amylase and a cyclodextrin-hydrolyzing enzyme (2004), Appl. Environ. Microbiol., 70, 5988-5995.
[Ballschmiter 2006] Ballschmiter, M.; Fuetterer, O.; Liebl, W. Identification and characterization of a novel intracellular alkaline alpha-amylase from the hyperthermophilic bacterium Thermotoga maritima MSB8 (2006), Appl. Environ. Microbiol., 72, 2206-2211.
[Fitter 2004] Fitter, J.; Haber-Pohlmeier, S. Structural stability and unfolding properties of thermostable bacterial alpha-amylases: a comparative study of homologous enzymes (2004), Biochemistry, 43, 9589-9599.
[Juge 2006] Juge, N.; Nohr, J.; Le Gal-Coeffet, M.F.; Kramhoft, B.; Furniss, C.S.; Planchot, V.; Archer, D.B.; Williamson, G.; Svensson, B. The activity of barley alpha-amylase on starch granules is enhanced by fusion of a starch binding domain from Aspergillus niger glucoamylase (2006), Biochim. Biophys. Acta, 1764, 275-284.
[Mohamed 2004] Mohamed, M.A. Purification and characterization of alpha-amylase from the infective juveniles of the nematode Heterorhabditis bacteriophora (2004), Comp. Biochem. Physiol. B, 139, 1-9.
[Yoon 2005] Yoon, S.; Robyt, J.F. Activation and stabilization of 10 starch-degrading enzymes by Triton X-100, polyethylene glycols, and polyvinyl alcohols (2005), Enzyme Microb. Technol., 37, 556-562.
[Mizuno 2004] Mizuno, M.; Tonozuka, T.; Uechi, A.; Ohtaki, A.; Ichikawa, K.; Kamitori, S.; Nishikawa, A.; Sakano, Y. The crystal structure of Thermoactinomyces vulgaris R-47 alpha-amylase II (TVA II) complexed with transglycosylated product (2004), Eur. J. Biochem., 271, 2530-2538.
[Hutcheon 2005] Hutcheon, G.W.; Vasisht, N.; Bolhuis, A. Characterisation of a highly stable alpha-amylase from the halophilic archaeon Haloarcula hispanica (2005), Extremophiles, 9, 487-495.
[Sivakumar 2006] Sivakumar, N.; Li, N.; Tang, J.W.; Patel, B.K.; Swaminathan, K. Crystal structure of AmyA lacks acidic surface and provide insights into protein stability at poly-extreme condition (2006), FEBS Lett., 580, 2646-2652.
[Tsao 2004] Tsao, C.; Hsu, Y.; Chao, L.; Jiang, S. Purification and characterization of three amylases from viscera of hard clam Meretrix lusoria (2004), Fish. Sci., 70, 174-182.
[Franco 2005] Franco, O.L.; Melo, F.R.; Mendes, P.A.; Paes, N.S.; Yokoyama, M.; Coutinho, M.V.; Bloch, C.; Grossi-de-Sa, M.F. Characterization of two Acanthoscelides obtectus alpha-amylases and their inactivation by wheat inhibitors (2005), J. Agric. Food Chem., 53, 1585-1590.
[Matsubara 2004] Matsubara, T.; Ben Ammar, Y.; Anindyawati, T.; Yamamoto, S.; Ito, K.; Iizuka, M.; Minamiura, N. Degradation of raw starch granules by alpha-amylase purified from culture of Aspergillus awamori KT-11 (2004), J. Biochem. Mol. Biol., 37, 422-428.
[Bak-Jensen 2004] Bak-Jensen, K.S.; Andre, G.; Gottschalk, T.E.; Paes, G.; Tran, V.; Svensson, B. Tyrosine 105 and threonine 212 at outermost substrate binding subsites -6 and +4 control substrate specificity, oligosaccharide cleavage patterns, and multiple binding modes of barley alpha-amylase 1 (2004), J. Biol. Chem., 279, 10093-10102.
[Funke 2005] Funke, I.; Melzig, M.F. Effect of different phenolic compounds on alpha-amylase activity: screening by microplate-reader based kinetic assay (2005), Pharmazie, 60, 796-797.
[Bernhardsdotter 2005] Bernhardsdotter, E.C.; Ng, J.D.; Garriott, O.K.; Pusey, M.L. Enzymic properties of an alkaline chelator-resistant alpha-amylase from an alkaliphilic Bacillus sp. isolate L1711 (2005), Process Biochem., 40, 2401-2408.
[Hirtz 2005] Hirtz, C.; Chevalier, F.; Centeno, D.; Rofidal, V.; Egea, J.C.; Rossignol, M.; Sommerer, N.; Deville de Periere, D. MS characterization of multiple forms of alpha-amylase in human saliva (2005), Proteomics, 5, 4597-4607.
[Champreda 2007] Champreda, V.; Kanokratana, P.; Sriprang, R.; Tanapongpipat, S.; Eurwilaichitr, L. Purification, biochemical characterization, and gene cloning of a new extracellular thermotolerant and glucose tolerant maltooligosaccharide-forming alpha-amylase from an endophytic ascomycete Fusicoccum sp. BCC4124 (2007), Biosci. Biotechnol. Biochem., 71, 2010-2020.
[Murakami 2007] Murakami, S.; Nishimoto, H.; Toyama, Y.; Shimamoto, E.; Takenaka, S.; Kaulpiboon, J.; Prousoontorn, M.; Limpaseni, T.; Pongsawasdi, P.; Aoki, K. Purification and characterization of two alkaline, thermotolerant alpha-amylases from Bacillus halodurans 38C-2-1 and expression of the cloned gene in Escherichia coli (2007), Biosci. Biotechnol. Biochem., 71, 2393-2401.
[Wang 2006] Wang, N.; Zhang, Y.; Wang, Q.; Liu, J.; Wang, H.; Xue, Y.; Ma, Y. Gene cloning and characterization of a novel alpha-amylase from alkaliphilic Alkalimonas amylolytica (2006), Biotechnol. J., 1, 1258-1265.
[Dojnov 2008] Dojnov, B.; Bozic, N.; Nenadovic, V.; Ivanovic, J.; Vujcic, Z. Purification and properties of midgut alpha-amylase isolated from Morimus funereus (Coleoptera: Cerambycidae) larvae (2008), Comp. Biochem. Physiol. B, 149, 153-160.
[Bozonnet 2007] Bozonnet, S.; Jensen, M.T.; Nielsen, M.M.; Aghajari, N.; Jensen, M.H.; Kramhoft, B.; Willemoes, M.; Tranier, S.; Haser, R.; Svensson, B. The pair of sugar tongs site on the non-catalytic domain C of barley alpha-amylase participates in substrate binding and activity (2007), FEBS J., 274, 5055-5067.
[Jacobson 2007] Jacobson, R.L.; Studentsky, L.; Schlein, Y. Glycolytic and chitinolytic activities of Phlebotomus papatasi (Diptera: Psychodidae) from diverse ecological habitats (2007), Folia Parasitol., 54, 301-309.
[Hachem 2006] Hachem, M.A.; Bozonnet, S.; Willemoes, M.; Bonsager, B.C.; Nielsen, M.M.; Fukuda, K.; Kramhoft, B.; Maeda, K.; Sigurskjold, B.W.; Hagglund, P.; Finnie, C.; Mori, H.; Robert, X.; Jensen, M.H.; Tranier, S.; Aghajari, N.; Haser, R.; Svensoon, B. Interactions between barley alpha-amylases, substrates, inhibitors and regulatory proteins (2006), J. Appl. Glycosci., 53, 163-169.
[Lee 2006b] Lee, S.; Oneda, H.; Minoda, M.; Tanaka, A.; Inouye, K. Comparison of starch hydrolysis activity and thermal stability of two Bacillus licheniformis alpha-amylases and insights into engineering alpha-amylase variants active under acidic conditions (2006), J. Biochem., 139, 997-1005.
[Suganuma 2007] Suganuma, T.; Fujita, K.; Kitahara, K. Some distinguishable properties between acid-stable and neutral types of alpha-amylases from acid-producing koji (2007), J. Biosci. Bioeng., 104, 353-362.
[Cho 2007] Cho, M.H.; Park, S.E.; Lee, M.H.; Ha, S.J.; Kim, H.Y.; Kim, M.J.; Lee, S.J.; Madsen, S.M.; Park, C.S. Extracellular secretion of a maltogenic amylase from Lactobacillus gasseri ATCC33323 in Lactococcus lactis MG1363 and its application on the production of branched maltooligosaccharides (2007), J. Microbiol. Biotechnol., 17, 1521-1526.
[van der Kaaij 2007] van der Kaaij, R.M.; Janecek, S.; van der Maarel, M.J.; Dijkhuizen, L. Phylogenetic and biochemical characterization of a novel cluster of intracellular fungal alpha-amylase enzymes (2007), Microbiology, 153, 4003-4015.
[Shirai 2007] Shirai, T.; Igarashi, K.; Ozawa, T.; Hagihara, H.; Kobayashi, T.; Ozaki, K.; Ito, S. Ancestral sequence evolutionary trace and crystal structure analyses of alkaline alpha-amylase from Bacillus sp. KSM-1378 to clarify the alkaline adaptation process of proteins (2007), Proteins, 66, 600-610.
[Uma Maheswar Rao 2008] Uma Maheswar Rao, J.L.; Satyanarayana, T. Biophysical and biochemical characterization of a hyperthermostable and Ca2+ -independent alpha-amylase of an extreme thermophile Geobacillus thermoleovorans (2008), Appl. Biochem. Biotechnol., 150, 205-219.
[Gangadharan 2009] Gangadharan, D.; Nampoothiri, K.M.; Sivaramakrishnan, S.; Pandey, A. Biochemical characterization of raw-starch-digesting alpha amylase purified from Bacillus amyloliquefaciens (2009), Appl. Biochem. Biotechnol., 158, 653-662.
[Damian-Almazo 2008] Damian-Almazo, J.Y.; Moreno, A.; Lopez-Munguia, A.; Soberon, X.; Gonzalez-Munoz, F.; Saab-Rincon, G. Enhancement of the alcoholytic activity of alpha-amylase AmyA from Thermotoga maritima MSB8 (DSM 3109) by site-directed mutagenesis (2008), Appl. Environ. Microbiol., 74, 5168-5177.
[Liu 2008b] Liu, Y.H.; Lu, F.P.; Li, Y.; Wang, J.L.; Gao, C. Acid stabilization of Bacillus licheniformis alpha amylase through introduction of mutations (2008), Appl. Microbiol. Biotechnol., 80, 795-803.
[Tateno 2009] Tateno, T.; Okada, Y.; Tsuchidate, T.; Tanaka, T.; Fukuda, H.; Kondo, A. Direct production of cadaverine from soluble starch using Corynebacterium glutamicum coexpressing alpha-amylase and lysine decarboxylase (2009), Appl. Microbiol. Biotechnol., 82, 115-121.
[Khemakhem 2009] Khemakhem, B.; Ali, M.B.; Aghajari, N.; Juy, M.; Haser, R.; Bejar, S. Engineering of the alpha-amylase from Geobacillus stearothermophilus US100 for detergent incorporation (2009), Biotechnol. Bioeng., 102, 380-389.
[Ueda 2008] Ueda, M.; Asano, T.; Nakazawa, M.; Miyatake, K.; Inouye, K. Purification and characterization of novel raw-starch-digesting and cold-adapted alpha-amylases from Eisenia foetida (2008), Comp. Biochem. Physiol. B, 150, 125-130.
[Nielsen 2008] Nielsen, M.M.; Seo, E.S.; Bozonnet, S.; Aghajari, N.; Robert, X.; Haser, R.; Svensson, B. Multi-site substrate binding and interplay in barley alpha-amylase 1 (2008), FEBS Lett., 582, 2567-2571.
[Lo Piparo 2008] Lo Piparo, E.; Scheib, H.; Frei, N.; Williamson, G.; Grigorov, M.; Chou, C.J. Flavonoids for controlling starch digestion: structural requirements for inhibiting human alpha-amylase (2008), J. Med. Chem., 51, 3555-3561.
[Yuk 2008] Yuk, J.B.; Choi, S.H.; Lee, T.H.; Jang, M.U.; Park, J.M.; Yi, A.R.; Svensson, B.; Kim, T.J. Effects of calcium ion concentration on starch hydrolysis of barley alpha-amylase isozymes (2008), J. Microbiol. Biotechnol., 18, 730-734.
[Tan 2008] Tan, T.C.; Mijts, B.N.; Swaminathan, K.; Patel, B.K.; Divne, C. Crystal structure of the polyextremophilic alpha-amylase AmyB from Halothermothrix orenii: details of a productive enzyme-substrate complex and an N-domain with a role in binding raw starch (2008), J. Mol. Biol., 378, 852-870.
[Hou 2008] Hou, W.; Li, Y.; Zhang, Q.; Wei, X.; Peng, A.; Chen, L.; Wei, Y. Triterpene acids isolated from Lagerstroemia speciosa leaves as alpha-glucosidase inhibitors (2008), Phytother. Res., 23, 614-618.
[Baysal 2008] Baysal, Z.; Uyar, F.; Dogru, M.; Alkan, H. Production of extracellular alkaline alpha-amylase by solid state fermentation with a newly isolated Bacillus sp (2008), Prep. Biochem. Biotechnol., 38, 184-190.
[Ghalanbor 2008] Ghalanbor, Z.; Ghaemi, N.; Marashi, S.A.; Amanlou, M.; Habibi-Rezaei, M.; Khajeh, K.; Ranjbar, B. Binding of Tris to Bacillus licheniformis alpha-amylase can affect its starch hydrolysis activity (2008), Protein Pept. Lett., 15, 212-214.
[Pelegrini 2008] Pelegrini, P.B.; Lay, F.T.; Murad, A.M.; Anderson, M.A.; Franco, O.L. Novel insights on the mechanism of action of alpha-amylase inhibitors from the plant defensin family (2008), Proteins, 73, 719-729.
[Alikhajeh 2010] Alikhajeh, J.; Khajeh, K.; Ranjbar, B.; Naderi-Manesh, H.; Lin, Y.H.; Liu, E.; Guan, H.H.; Hsieh, Y.C.; Chuankhayan, P.; Huang, Y.C.; Jeyaraman, J.; Liu, M.Y.; Chen, C.J. Structure of Bacillus amyloliquefaciens alpha-amylase at high resolution: implications for thermal stability (2010), Acta Crystallogr. Sect. F, 66, 121-129.
[Mohamed 2010] Mohamed, S.A.; Drees, E.A.; El-Badry, M.O.; Fahmy, A.S. Biochemical properties of alpha-amylase from peel of Citrus sinensis cv. Abosora (2010), Appl. Biochem. Biotechnol., 160, 2054-2065.
[Prakash 2010] Prakash, O.; Jaiswal, N. alpha-Amylase: an ideal representative of thermostable enzymes (2010), Appl. Biochem. Biotechnol., 160, 2401-2414.
[Hmidet 2010] Hmidet, N.; Maalej, H.; Haddar, A.; Nasri, M. A Novel alpha-amylase from Bacillus mojavensis A21: Purification and biochemical characterization (2010), Appl. Biochem. Biotechnol., 162, 1018-1030.
[Ghollasi 2010] Ghollasi, M.; Khajeh, K.; Naderi-Manesh, H.; Ghasemi, A. Engineering of a Bacillus alpha-amylase with improved thermostability and calcium independency (2010), Appl. Biochem. Biotechnol., 162, 444-459.
[Reyes-Sosa 2010] Reyes-Sosa, F.M.; Molina-Heredia, F.P.; De la Rosa, M.A. A novel alpha-amylase from the cyanobacterium Nostoc sp. PCC 7119 (2010), Appl. Microbiol. Biotechnol., 86, 131-141.
[Dheeran 2010] Dheeran, P.; Kumar, S.; Jaiswal, Y.K.; Adhikari, D.K. Characterization of hyperthermostable alpha-amylase from Geobacillus sp. IIPTN (2010), Appl. Microbiol. Biotechnol., 86, 1857-1866.
[Park 2010] Park, K.M.; Jun, S.Y.; Choi, K.H.; Park, K.H.; Park, C.S.; Cha, J. Characterization of an exo-acting intracellular alpha-amylase from the hyperthermophilic bacterium Thermotoga neapolitana (2010), Appl. Microbiol. Biotechnol., 86, 555-566.
[Larson 2010] Larson, S.B.; Day, J.S.; McPherson, A. X-ray crystallographic analyses of pig pancreatic alpha-amylase with limit dextrin, oligosaccharide, and alpha-cyclodextrin (2010), Biochemistry, 49, 3101-3115.
[Santa-Maria 2009] Santa-Maria, M.C.; Chou, C.J.; Yencho, G.C.; Haigler, C.H.; Thompson, W.F.; Kelly, R.M.; Sosinski, B. Plant cell calcium-rich environment enhances thermostability of recombinantly produced alpha-amylase from the hyperthermophilic bacterium Thermotoga maritima (2009), Biotechnol. Bioeng., 104, 947-956.
[Liu 2010a] Liu, Y.; Lu, F.; Chen, G.; Snyder, C.L.; Sun, J.; Li, Y.; Wang, J.; Xiao, J. High-level expression, purification and characterization of a recombinant medium-temperature alpha-amylase from Bacillus subtilis (2010), Biotechnol. Lett., 32, 119-124.
[Ben Elarbi 2009] Ben Elarbi, M.; Khemiri, H.; Jridi, T.; Ben Hamida, J. Purification and characterization of alpha-amylase from safflower (Carthamus tinctorius L.) germinating seeds (2009), C. R. Biol., 332, 426-432.
[Yezdani 2010] Yezdani, E.; Sendi, J.J.; Zibaee, A.; Ghadamyari, M. Enzymatic properties of alpha-amylase in the midgut and the salivary glands of mulberry moth, Glyphodes pyloalis Walker (Lepidoptera: Pyralidae) (2010), C. R. Biol., 333, 17-22.
[de Barros 2009] de Barros, M.C.; do Nascimento Silva, R.; Ramada, M.H.; Galdino, A.S.; de Moraes, L.M.; Torres, F.A.; Ulhoa, C.J. The influence of N-glycosylation on biochemical properties of Amy1, an alpha-amylase from the yeast Cryptococcus flavus (2009), Carbohydr. Res., 344, 1682-1686.
[Liu 2010b] Liu, Y.; Shen, W.; Shi, G.Y.; Wang, Z.X. Role of the calcium-binding residues Asp231, Asp233, and Asp438 in alpha-amylase of Bacillus amyloliquefaciens as revealed by mutational analysis (2010), Curr. Microbiol., 60, 162-166.
[Pytelkova 2009] Pytelkova, J.; Hubert, J.; Lepsik, M.; Sobotnik, J.; Sindelka, R.; Krizkova, I.; Horn, M.; Mares, M. Digestive alpha-amylases of the flour moth Ephestia kuehniella--adaptation to alkaline environment and plant inhibitors (2009), FEBS J., 276, 3531-3546.
[Mollania 2010] Mollania, N.; Khajeh, K.; Hosseinkhani, S.; Dabirmanesh, B. Purification and characterization of a thermostable phytate resistant alpha-amylase from Geobacillus sp. LH8 (2010), Int. J. Biol. Macromol., 46, 27-36.
[Yadav 2009] Yadav, J.K.; Prakash, V. Thermal stability of alpha-amylase in aqueous cosolvent systems (2009), J. Biosci., 34, 377-387.
[Priyadharshini 2010a] Priyadharshini, R.; Hemalatha, D.; Gunasekaran, P. Role of Val289 residue in the alpha-amylase of Bacillus amyloliquefaciens MTCC 610: An analysis by site directed mutagenesis (2010), J. Microbiol. Biotechnol., 20, 563-568.
[Kitajima 2009] Kitajima, A.; Asatsuma, S.; Okada, H.; Hamada, Y.; Kaneko, K.; Nanjo, Y.; Kawagoe, Y.; Toyooka, K.; Matsuoka, K.; Takeuchi, M.; Nakano, A.; Mitsui, T. The rice alpha-amylase glycoprotein is targeted from the Golgi apparatus through the secretory pathway to the plastids (2009), Plant Cell, 21, 2844-2858.
[Erban 2009] Erban, T.; Erbanova, M.; Nesvorna, M.; Hubert, J. The importance of starch and sucrose digestion in nutritive biology of synanthropic acaridid mites: alpha-amylases and alpha-glucosidases are suitable targets for inhibitor-based strategies of mite control (2009), Arch. Insect Biochem. Physiol., 71, 139-158.
[Kim 2010] Kim, J.H.; Kim, H.R.; Lim, M.H.; Ko, H.M.; Chin, J.E.; Lee, H.B.; Kim, I.C.; Bai, S. Construction of a direct starch-fermenting industrial strain of Saccharomyces cerevisiae producing glucoamylase, alpha-amylase and debranching enzyme (2010), Biotechnol. Lett., 32, 713-719.
[Yamada 2009] Yamada, R.; Bito, Y.; Adachi, T.; Tanaka, T.; Ogino, C.; Fukuda, H.; Kondo, A. Efficient production of ethanol from raw starch by a mated diploid Saccharomyces cerevisiae with integrated alpha-amylase and glucoamylase genes (2009), Enzyme Microb. Technol., 44, 344-349.
[Galdino 2011] Galdino, A.S.; Silva, R.N.; Lottermann, M.T.; Alvares, A.C.; de Moraes, L.M.; Torres, F.A.; de Freitas, S.M.; Ulhoa, C.J. Biochemical and structural characterization of Amy1: an alpha-amylase from Cryptococcus flavus expressed in Saccharomyces cerevisiae (2011), Enzyme Res., 2011, 157294.
[Priyadharshini 2010b] Priyadharshini, R.; Manoharan, S.; Hemalatha, D.; Gunasekaran, P. Repeated random mutagenesis of alpha-amylase from Bacillus licheniformis for improved pH performance (2010), J. Microbiol. Biotechnol., 20, 1696-1701.
[Kumari 2010] Kumari, A.; Singh, V.K.; Fitter, J.; Polen, T.; Kayastha, A.M. Alpha-amylase from germinating soybean (Glycine max) seeds - purification, characterization and sequential similarity of conserved and catalytic amino acid residues (2010), Phytochemistry, 71, 1657-1666.
[Hostinova 2010] Hostinova, E.; Janecek, S.; Gasperik, J. Gene sequence, bioinformatics and enzymatic characterization of alpha-amylase from Saccharomycopsis fibuligera KZ (2010), Protein J., 29, 355-364.
[Tachibana 1996] Tachibana, Y.; Mendez Leclerre, M.; Fujiwara, S.; Takagi, M.; Imanaka, T. Cloning and expression of the alpha-amylase gene from the hyperthermophilic archaeon Pyrococcus sp. KOD 1, and characterization of the enzyme (1996), J. Ferment. Bioeng., 82, 224-232.
[Ellen 2009] Ellen, A.F.; Albers, S.V.; Driessen, A.J. Comparative study of the extracellular proteome of Sulfolobus species reveals limited secretion. (2009), Extremophiles, 14, 87-98.
[Worthington 2003] Worthington, P.; Hoang, V.; Perez-Pomares, F.; Blum, P. Targeted disruption of the alpha-amylase gene in the hyperthermophilic archaeon Sulfolobus solfataricus (2003), J. Bacteriol., 185, 482-488.
[Vester 2015] Vester, J.; Glaring, M.; Stougaard, P. An exceptionally cold-adapted alpha-amylase from a metagenomic library of a cold and alkaline environment (2015), Appl. Microbiol. Biotechnol., 99, 717-727.
[Sen 2014] Sen, S.; Dora, T.; Das, P.; Raut, S. Thermostable alpha-amylase enzyme production from hot spring isolates Alcaligenes faecalis SSB17 - statistical optimization (2014), Biocatal. Agricult. Biotechnol., 3, 218-226.
[Wang 2012] Wang, C.; Huang, R.; He, B.; Du, Q. Improving the thermostability of alpha-amylase by combinatorial coevolving-site saturation mutagenesis (2012), BMC Bioinformatics, 13, 263.
[Gashtasbi 2014] Gashtasbi, F.; Ahmadian, G.; Noghabi, K.A. New insights into the effectiveness of alpha-amylase enzyme presentation on the Bacillus subtilis spore surface by adsorption and covalent immobilization (2014), Enzyme Microb. Technol., 64-65, 17-23.
[Kumar 2012] Kumar, D.; Muthukumar, M.; Garg, N. Kinetics of fungal extracellular alpha-amylase from Fusarium solani immobilized in calcium alginate beads (2012), J. Environ. Biol., 33, 1021-1025.
[Choi KH 2015] Choi KH, Cha J. Membrane-bound amylopullulanase is essential for starch metabolism of Sulfolobus acidocaldarius DSM639 (2015), Extremophiles, 19, 909-920.
[Yamamoto 2013] Yamamoto, K.; Matsumoto, T.; Shimada, S.; Tanaka, T.; Kondo, A. Starchy biomass-powered enzymatic biofuel cell based on amylases and glucose oxidase multi-immobilized bioanode (2013), New Biotechnol., 30, 531-535 .
[Karim 2018] Karim, K.M.R.; Husaini, A.; Sing, N.N.; Sinang, F.M.; Roslan, H.A.; Hussain, H. Purification of an alpha amylase from Aspergillus flavus NSH9 and molecular characterization of its nucleotide gene sequence (2018), 3 Biotech, 8, 204 .
[Kim 2017] Kim, S.M.; Park, H.; Choi, J.I. Cloning and characterization of cold-adapted alpha-amylase from antarctic Arthrobacter agilis (2017), Appl. Biochem. Biotechnol., 181, 1048-1059 .
[Peng 2018] Peng, H.; Li, R.; Li, F.; Zhai, L.; Zhang, X.; Xiao, Y.; Gao, Y. Extensive hydrolysis of raw rice starch by a chimeric alpha-amylase engineered with alpha-amylase (AmyP) and a starch-binding domain from Cryptococcus sp. S-2 (2018), Appl. Microbiol. Biotechnol., 102, 743-750 .
[Abdulaal 2018] Abdulaal, W.H. Purification and characterization of alpha-amylase from Trichoderma pseudokoningii (2018), BMC Biochem., 19, 4 .
[Dou 2018] Dou, S.; Chi, N.; Zhou, X.; Zhang, Q.; Pang, F.; Xiu, Z. Molecular cloning, expression, and biochemical characterization of a novel cold-active alpha-amylase from Bacillus sp. dsh19-1 (2018), Extremophiles, 22, 739-749 .
[Gai 2018] Gai, Y.; Chen, J.; Zhang, S.; Zhu, B.; Zhang, D. Property improvement of alpha-amylase from Bacillus stearothermophilus by deletion of amino acid residues arginine 179 and glycine 180 (2018), Food Technol. Biotechnol., 56, 58-64 .
[Parashar 2017] Parashar, D.; Satyanarayana, T. Production of chimeric acidic alpha-amylase by the recombinant Pichia pastoris and its applications (2017), Front. Microbiol., 8, 493 .
[Zhao 2018] Zhao, L.; Wang, F.; Lu, Q.; Liu, R.; Tian, J.; Huang, Y. Study on interaction between human salivary alpha-amylase and Sorghum procyanidin tetramer binding characteristics and structural analysis (2018), Int. J. Biol. Macromol., 118, 1136-1141 .
[Jung 2019] Jung, J.H.; An, Y.K.; Son, S.Y.; Jeong, S.Y.; Seo, D.H.; Kim, M.K.; Park, C.S. Characterization of a novel extracellular alpha-amylase from Ruminococcus bromii ATCC 27255 with neopullulanase-like activity (2019), Int. J. Biol. Macromol., 130, 605-614 .
[Homaei 2016] Homaei, A.; Ghanbarzadeh, M.; Monsef, F. Biochemical features and kinetic properties of alpha-amylases from marine organisms (2016), Int. J. Biol. Macromol., 83, 306-314 .
[Santorelli 2016] Santorelli, M.; Maurelli, L.; Pocsfalvi, G.; Fiume, I.; Squillaci, G.; La Cara, F.; Del Monaco, G.; Morana, A. Isolation and characterisation of a novel alpha-amylase from the extreme haloarchaeon Haloterrigena turkmenica (2016), Int. J. Biol. Macromol., 92, 174-184 .
[Lee 2016] Lee, H.W.; Jeon, H.Y.; Choi, H.J.; Kim, N.R.; Choung, W.J.; Koo, Y.S.; Ko, D.S.; You, S.; Shim, J.H. Characterization and application of BiLA, a psychrophilic alpha-amylase from Bifidobacterium longum (2016), J. Agric. Food Chem., 64, 2709-2718 .
[Roy 2015] Roy, J.K.; Manhar, A.K.; Nath, D.; Mandal, M.; Mukherjee, A.K. Cloning and extracellular expression of a raw starch digesting alpha-amylase (Blamy-I) and its application in bioethanol production from a non-conventional source of starch (2015), J. Basic Microbiol., 55, 1287-1298 .
[Parashar 2016] Parashar, D.; Satyanarayana, T. A chimeric alpha-amylase engineered from Bacillus acidicola and Geobacillus thermoleovorans with improved thermostability and catalytic efficiency (2016), J. Ind. Microbiol. Biotechnol., 43, 473-484 .
[Emampour 2015] Emampour, M.; Noghabi, K.; Zahiri, H. Molecular cloning and biochemical characterization of a novel cold-adapted alpha-amylase with multiple extremozyme characteristics (2015), J. Mol. Catal. B, 111, 79-86 .
[Yang 2016] Yang, J.; Li, L.; Xiao, Y.; Li, J.; Long, L.; Wang, F.; Zhang, S. Identification and thermoadaptation engineering of thermostability conferring residue of deep sea bacterial alpha-amylase AMY121 (2016), J. Mol. Catal. B, 126, 56-63 .
[Abdullah 2015] Abdullah, R.; Ikram-Ul-Ha, I. Purification and characterisation of alpha-amylase produced by mutant strain of Aspergillus oryzae EMS-18 (2015), Nat. Prod. Res., 29, 710-716 .
[Xu 2018] Xu, Q.; Cao, Y.; Li, X.; Liu, L.; Qin, S.; Wang, Y.; Cao, Y.; Xu, H.; Qiao, D. Purification and characterization of a novel intracellular alpha-amylase with a wide variety of substrates hydrolysis and transglycosylation activity from Paenibacillus sp. SSG-1 (2018), Protein Expr. Purif., 144, 62-70 .
[Liao 2019] Liao, S.M.; Liang, G.; Zhu, J.; Lu, B.; Peng, L.X.; Wang, Q.Y.; Wei, Y.T.; Zhou, G.P.; Huang, R.B. Influence of calcium ions on the thermal characteristics of alpha-amylase from thermophilic Anoxybacillus sp. GXS-BL (2019), Protein Pept. Lett., 26, 148-157 .